Receptor: Esr2
Organism: Mus musculus
Protein name: Estrogen receptor beta

Ligands in cell-cell communication lists:
- Clcf1 (Cardiotrophin-like cytokine factor 1): listed by NicheNet v1, Yuzwa 2016; predicted
- Il25 (Interleukin-25): listed by NicheNet v1, Yuzwa 2016; predicted
- E2 (made or released through Cyp19a1): listed by CellChatDB v2; Estradiol signalling; non-protein signaling
- E2 (made or released through Hsd17b1): listed by CellChatDB v2; Estradiol signalling; non-protein signaling
- Estradiol: listed by MEBOCOST; metabolite nuclear receptor; PMID 25765287, 20173016
- Il23a (Interleukin-23 subunit alpha): listed by NicheNet v1; predicted
- Il24 (Interleukin-24): listed by NicheNet v1; predicted
- Oxt (Oxytocin-neurophysin 1): listed by NicheNet v1; predicted
- Tff1 (Trefoil factor 1): listed by NicheNet v1; predicted